How the RAM (regulation of Ace2 and morphogenesis) and the CWI (cell wall integrity) pathways regulate the transition between growth and quiescence
Ssd1 and the cell wall integrity pathway promote entry, maintenance, and recovery from quiescence in budding yeast. Shawna Miles, et al. Mol Biol Cell. 2019 Aug 1;30(17):2205-2217. PMC6743469, F7

Model for how the RAM (regulation of Ace2 and morphogenesis) and the CWI (cell wall integrity) pathways regulate the transition between growth and quiescence. In response to glucose limitation, Lre1 inhibits the conserved NDR/LATS kinase Cbk1 in the RAM pathway (left) and prevents it from phosphorylating and inhibiting Ssd1. This enables Ssd1 to sequester and inhibit cell wall (CW) mRNAs in P bodies (depicted by circles) and prevent budding and cell wall expansion. Ssd1 and Mpt5 may play overlapping roles in this process. Mpt5 may also be a Cbk1 target. In addition to CW mRNAs, Ssd1 also binds and represses Lre1 mRNA. This negative feedback releases Cbk1 to activate Rlm1. The CWI pathway (right) is activated by stress, nutrient limitation, and cell wall damage. This involves Mpt5-mediated destabilization of the LRG1 mRNA. Lrg1 is a Rho1 GTPase activating protein (GAP) that must be neutralized for full CWI pathway activation. The downstream Slt2 kinase and Cbk1 are both required to activate the Rlm1 transcription factor. Rlm1 activation initiates the transcriptional program that protects cells from stress and promotes the entry, maintenance, and recovery from quiescence.
